MNXR144444: 3-deoxy-7-phosphoheptulonate synthase

Reaction: aldehydo-D-ribose 5-phosphate (MNXM1363911) + phosphoenolpyruvate (MNXM73) + H2O (WATER) = 3-Deoxy-D-altro-octulosonate 8-phosphate (MNXM166159) + phosphate (MNXM9)
Not balanced or not checked.
EC numbers: 2.5.1.54 (3-deoxy-7-phosphoheptulonate synthase); 2.5.1.55 (3-deoxy-8-phosphooctulonate synthase)

The same reaction in each source database:
- SABIO-RK 7064: Phosphoenolpyruvate + H2O + D-Ribose 5-phosphate = Phosphate + 3-Deoxy-D-altro-octulosonate 8-phosphate
